(-)-Catechin (cpd09783) in ModelSEED biochemistry

formula C15H14O6, charge 0, mass 290.0; SMILES Oc1cc(O)c2c(c1)O[C@@H](c1ccc(O)c(O)c1)[C@H](O)C2; InChIKey PFTAWBLQPZVEMU-HIFRSBDPSA-N

Synonyms: (2S,3R)-catechin

KEGG C14079; MetaCyc CPD-19097

Consumed in:
- 2 NADP + (-)-Catechin <=> 2 NADPH + 3 H+ + IdB 1027 (rxn43980)
- S-Adenosyl-L-methionine + (-)-Catechin <=> S-Adenosyl-homocysteine + H+ + (-)-3'-methylcatechin (rxn46962)